Target: GRK4
Organism: Homo sapiens
Identifier: P32298
Protein name: G protein-coupled receptor kinase 4

Regulation collected from pathway and interaction resources:
1. GRK4 (G protein-coupled receptor kinase 4) acts on GRK4 [HINT, PhosphoSite, iPTMnet; PMID 26134571]
2. AR (Androgen receptor) regulates transcription of GRK4 [HTRIdb; PMID 20610535]
3. Phosphorylation at Ser10 by GRK4 [PhosphoSite]
4. Phosphorylation at Ser139 by GRK4 [PhosphoSite]
5. Phosphorylation at Ser244 by GRK4 [PhosphoSite]
6. Phosphorylation at Ser249 by GRK4 [PhosphoSite]
7. Phosphorylation at Thr256 by GRK4 [PhosphoSite]
8. Phosphorylation at Ser419 by GRK4 [PhosphoSite]
9. Phosphorylation at Thr426 by GRK4 [PhosphoSite]
10. Phosphorylation at Ser430 by GRK4 [PhosphoSite]
11. Phosphorylation at Ser485 by GRK4 [PhosphoSite]
12. Binding partners, no direction known: IKBKG [InnateDB, Lit-BM-17; PMID 20098747]

Intercellular roles and location: intracellular, receptor
NetPath pathways: Follicle-stimulating hormone (FSH)
SignaLink pathways: Innate immune pathways; T-cell receptor